Impaired macrophages and failure of steroidogenesis and spermatogenesis in rat testes with cytokines deficiency induced by diacerein
Impaired macrophages and failure of steroidogenesis and spermatogenesis in rat testes with cytokines deficiency induced by diacerein. Salmo Azambuja de Oliveira, et al. Histochem Cell Biol. 2021;156(6):561-581. PMC8436873, F1

Leydig cell (LC) steroidogenesis and ED2 testicular macrophage (TM) showing cytokines synthesis, and LC-TM paracrine interaction under normal condition. 1-) LH activates cAMP‐dependent protein kinase A, which mobilizes and transports cholesterol (C), derived from the blood stream. C is converted into 25-hydroxycholesterol (25-HC) by 25-hydroxylase (25-HX). StAR transports 25-HC to mitochondria where is metabolized into pregnenolone (P) by CYP11A1 enzyme. In smooth endoplasmic reticulum, P is metabolized into progesterone (PR) by 3β-HSD, and into androstenedione (A) by CYP17. Finally, A is converted into testosterone (T) by 17β-HSD, and T is released to the extracellular milieu. 2-) Via autocrine, T binds to androgen receptor (AR) in LC and is translocated to the nucleus, activating AR responsive genes, such as MIF, which is secreted and released by LC. 3-) LC expresses IL-1 receptor (IL-1R); IL-1β/IL-1R binding stimulates IL-1β secretion via autocrine signaling. 4-) IL-1α/β bound to IL-1R also stimulates StAR expression through ERK1/2 pathway, triggering the activation of StAR binding to 25-HC and subsequent steroidogenesis. 5-) The LC-produced MIF stimulates the recruitment of new monocytes/macrophages or is internalized by TM via CD74 receptor, stimulating NLRP3 complex and subsequent capase-1 (CASP-1), which converts Pro-IL-1β into active IL-1β. 6-) IL-1β released by LC binds to IL-1R in TM (autocrine signaling) and/or to IL-1R in LC (paracrine signaling). 7-) In TM, IL-1β triggers IkB-α degradation and activates NF-kB translocation to nucleus. NF-kB triggers genes expression, such as pro-IL-1β, CD163 and TNF-α. 8-) TM also transport 25-HC and/or 25-HX directly to LC, contributing to the steroidogenic activity of LC. Created using BioRender.com

Automatic matches of the figure's words to Homo sapiens gene names (unchecked): MIF, CYP11A1, STAR, NLRP3, CD163, CASP1, AR
Automatic matches of the figure's words to Mus musculus gene names (unchecked): Mif, Cyp11a1, Star, pr, Nlrp3, Cd163, Casp1, Ar
